AMP biosynthesis via de novo pathway in Salmonella paratyphi A (strain AKU_12601)

Class: Purine metabolism

Sub-pathway: AMP from IMP
Step 1 of 2: Adenylosuccinate synthetase, gene purA (SSPA3882), UniProt B5BKI5, EC 6.3.4.4
  IMP + L-aspartate + GTP = N(6)-(1,2-dicarboxyethyl)-AMP + GDP + phosphate + 2 H(+) [RHEA:15753]
  Cofactors: Mg(2+)
  Location: Cytoplasm
  Evidence for the pathway: by sequence model
